3-OH-VPA (cpd16453) in ModelSEED biochemistry

formula C8H15O3, charge -1, mass 159.0; SMILES CCCC(C(=O)[O-])C(O)CC; InChIKey LLPFTSMZBSRZDV-UHFFFAOYSA-M

Synonyms: 2-n-Propyl-3-hydroxypentanoic acid; 3-Hydroxyvalproic acid

KEGG C16651

Formed in:
- NADPH + O2 + H+ + Valproic acid => H2O + NADP + 3-OH-VPA (rxn11854, EC 1.14.14.1)
- H2O + 2-Ene-VPA <=> 3-OH-VPA (rxn11865)
Consumed in:
- 3-OH-VPA => 2 H+ + 3-Keto-VPA (rxn11862)